Pathway: CTP biosynthesis via de novo pathway
Organism: Acinetobacter baumannii (strain ACICU)

Class: Pyrimidine metabolism

Sub-pathway: CTP from UDP
Step 2 of 2: CTP synthase, gene pyrG (ACICU_02009), UniProt B2I2A7, EC 6.3.4.2
  UTP + L-glutamine + ATP + H2O = CTP + L-glutamate + ADP + phosphate + 2 H(+) [RHEA:26426]
  L-glutamine + H2O = L-glutamate + NH4(+) [RHEA:15889]
  UTP + NH4(+) + ATP = CTP + ADP + phosphate + 2 H(+) [RHEA:16597]
  Regulation: Allosterically activated by GTP, when glutamine is the substrate; GTP has no effect on the reaction when ammonia is the substrate. The allosteric effector GTP functions by stabilizing the protein conformation that binds the tetrahedral intermediate(s) formed during glutamine hydrolysis. Inhibited by the product CTP, via allosteric rather than competitive inhibition.
  Evidence for the pathway: by sequence model
